E3 ubiquitin ligase: park (parkin)
Species: Drosophila melanogaster
Database: UbiBrowser, known E3 ligase substrates
Description: E3 family: RING

Substrates (2):
- porin (porin): PMID 32047033
- Marf (Mitochondrial assembly regulatory factor): This genetic interaction was explained by the subsequent discovery that Parkin physically interacts with and ubiquitinates Marf (dMfn), fly homologue of mammalian Mitofusins, to control its steady state levels; PMID 30219582
